EC 1.1.1.B3: (S)-specific secondary alcohol dehydrogenase (BRENDA) (part 2 of 2)
Reaction: (S)-R-CHOH-R' + NAD+ = R-CO-R' + NADH + H+

Protein in Thermoanaerobacter ethanolicus: P77990 (gene adhB) [Protsko 2010]; studied in [Knaus 2017]
Natural substrates and products in Thermoanaerobacter ethanolicus: (S)-1-phenylethanol + NAD+ <=> acetophenone + NADH + H+ (activity of the wild-type enzyme, the mutant I886A is (R)-specific forming (R)-1-phenylethanol) [Protsko 2010]
Substrates and products in Thermoanaerobacter ethanolicus: (S)-1-phenyl 2-propanol + NADP+ -> phenylacetone + NADPH + H+ [Knaus 2017]; 1-(3-fluorophenyl)ethan-1-ol + NADP+ -> 1-(3-fluorophenyl)ethan-1-one + NADPH + H+ [Knaus 2017]; 1-(3-methoxyphenyl)propan-2-ol + NADP+ -> 1-(3-methoxyphenyl)propan-2-one + NADPH + H+ [Knaus 2017]; 1-(3-methylphenyl)ethan-1-ol + NADP+ -> 1-(3-methylphenyl)ethan-1-one + NADPH + H+ [Knaus 2017]; 1-(4-fluorophenyl)ethan-1-ol + NADP+ -> 1-(4-fluorophenyl)ethan-1-one + NADPH + H+ [Knaus 2017]; 1-(4-fluorophenyl)propan-2-ol + NADP+ -> 1-(4-fluorophenyl)propan-2-one + NADPH + H+ [Knaus 2017]; 1-(4-methylphenyl)ethan-1-ol + NADP+ -> 1-(4-methylphenyl)ethan-1-one + NADPH + H+ [Knaus 2017]; 1-(4-methylphenyl)propan-2-ol + NADP+ -> 1-(4-methylphenyl)propan-2-one + NADPH + H+ [Knaus 2017]; 1-phenoxypropan-2-ol + NADP+ -> 1-phenoxypropan-2-one + NADPH + H+ [Knaus 2017]; 1-phenylbutan-2-ol + NADP+ -> 1-phenylbutan-2-one + NADPH + H+ [Knaus 2017]; 1-phenylpropan-2-ol + NADP+ -> 1-phenylpropan-2-one + NADPH + H+ [Knaus 2017]; 4-methylpentan-2-ol + NADP+ -> 4-methylpentan-2-one + NADPH + H+ [Knaus 2017]; 4-phenylbutan-2-ol + NADP+ -> 4-phenylbutan-2-one + NADPH + H+ [Knaus 2017]; heptan-1-ol + NADP+ -> heptanal + NADPH + H+ [Knaus 2017]; heptan-2-ol + NADP+ -> heptan-2-one + NADPH + H+ [Knaus 2017]; hexan-1-ol + NADP+ -> hexanal + NADPH + H+ [Knaus 2017]; hexan-2-ol + NADP+ -> hexan-2-one + NADPH + H+ [Knaus 2017]; octan-1-ol + NADP+ -> octanal + NADPH + H+ [Knaus 2017]; octan-2-ol + NADP+ -> octan-2-one + NADPH + H+ [Knaus 2017]; pentan-1-ol + NADP+ -> pentanal + NADPH + H+ [Knaus 2017]; pentan-2-ol + NADP+ -> pentan-2-one + NADPH + H+ [Knaus 2017]
Cofactors in Thermoanaerobacter ethanolicus: NAD+ [Protsko 2010]; NADH [Protsko 2010]; NADP+ [Knaus 2017]
Metals and ions in Thermoanaerobacter ethanolicus: Zn2+ (contains zinc) [Knaus 2017]
Variants in Thermoanaerobacter ethanolicus: I86A (site-directed mutagensis, the secondary alcohol dehydrogenase I86A mutant is stereospecific for (R)-alcohols instead of (S)-alcohols, in contrast to the wild-type enzyme, the mutation I86A allows large substituents to fit into the large pocket of I86ATeSADH, which corresponds to the small pocket in wild-type TeSADH, modeling of the stereopreference of TeSADH I86A) [Protsko 2010]; I86A (the mutant shows reversed stereoselectivity (R) compared to the wild type enzyme) [Knaus 2017]; W110A (the mutant shows imperfect wild type stereoselectivity (S)) [Knaus 2017]; W110A/I86A (the mutant enzyme is completely non-stereoselective for the reduction of 2-hexanone.Additionally, an extremely low level of stereoselectivity (i.e. from 10% to 24%) is observed for the reduction of aryl-aliphatic ketones and aliphatic ketones) [Knaus 2017]
Cloning in Thermoanaerobacter ethanolicus: expressed in Escherichia coli C43 cells [Knaus 2017]
Purification in Thermoanaerobacter ethanolicus: Strep-Tactin column chromatography [Knaus 2017]
Names used in Thermoanaerobacter ethanolicus: S-ADH [Knaus 2017]

Protein in Geotrichum candidum: M5A8V4 [Koesoema 2019]
Substrates and products in Geotrichum candidum: 1-phenylbutan-1-one + NADH + H+ -> 1-phenylbutan-1-ol + NAD+ [Koesoema 2019]; 1-phenylheptan-1-one + NADH + H+ -> 1-phenylheptan-1-ol + NAD+ [Koesoema 2019]; 1-phenylhexan-1-one + NADH + H+ -> 1-phenylhexan-1-ol + NAD+ [Koesoema 2019]; 1-phenylpentan-1-one + NADH + H+ -> 1-phenylpentan-1-ol + NAD+ [Koesoema 2019]; 1-phenylpropan-1-one + NADH + H+ -> 1-phenylpropan-1-ol + NAD+ [Koesoema 2019]; 3-heptanone + NADH + H+ -> 3-hexanol + NADH + H+ [Koesoema 2019]; acetophenone + NADH + H+ -> (1S)-1-phenylethanol + NAD+ [Koesoema 2019]; heptan-2-one + NADH + H+ -> heptan-2-ol + NAD+ [Koesoema 2019]; heptan-3-one + NADH + H+ -> heptan-3-ol + NAD+ [Koesoema 2019]; heptan-4-one + NADH + H+ -> heptan-4-ol + NAD+ [Koesoema 2019]; hexan-2-one + NADH + H+ -> hexan-2-ol + NAD+ [Koesoema 2019]; hexan-3-one + NADH + H+ -> hexan-3-ol + NAD+ [Koesoema 2019]; nonan-2-one + NADH + H+ -> nonan-2-ol + NAD+ [Koesoema 2019]; nonan-3-one + NADH + H+ -> nonan-3-ol + NAD+ [Koesoema 2019]; nonan-4-one + NADH + H+ -> nonan-4-ol + NAD+ [Koesoema 2019]; nonan-5-one + NADH + H+ -> nonan-5-ol + NAD+ [Koesoema 2019]; octan-2-one + NADH + H+ -> octan-2-ol + NAD+ [Koesoema 2019]; octan-3-one + NADH + H+ -> octan-3-ol + NAD+ [Koesoema 2019]; octan-4-one + NADH + H+ -> octan-4-ol + NAD+ [Koesoema 2019]; pentan-2-one + NADH + H+ -> pentan-2-ol + NAD+ [Koesoema 2019]; pentan-3-one + NADH + H+ -> pentan-3-ol + NAD+ [Koesoema 2019]
Cofactors in Geotrichum candidum: NAD+ [Koesoema 2019]
Variants in Geotrichum candidum: W288A ((R)-selective mutant) [Koesoema 2019]; W288I ((R)-selective mutant) [Koesoema 2019]; W288L (the enantiopreference oft he mutant is intermediate between wild type (S)-selectivity and (R)-selectivity) [Koesoema 2019]; W288M (the enantiopreference of the mutant enzyme is similar to wild type ((S)-selectivity)) [Koesoema 2019]; W288V ((R)-selective mutant) [Koesoema 2019]
Cloning in Geotrichum candidum: expressed in Escherichia coli Rosetta(DE3) cells [Koesoema 2019]
Names used in Geotrichum candidum: acetophenone reductase [Koesoema 2019]; APRD [Koesoema 2019]; NAD+-dependent ADH [Koesoema 2019]

Protein in Scheffersomyces stipitis: SOU2 (A3GF05) [Cao 2011]
Substrates and products in Scheffersomyces stipitis: 2,3-butanedione + NADH + H+ -> ? + NAD+ (9% of the activity with ethyl 4-chloro-3-oxobutanoate) [Cao 2011]; 2,3-pentanedione + NADH + H+ -> ? + NAD+ (82% of the activity with ethyl 4-chloro-3-oxobutanoate) [Cao 2011]; ethyl 2-chloro-3-oxobutanoate + NADH + H+ -> ethyl 2-chloro-3-hydroxybutanoate + NAD+ (49% of the activity with ethyl 4-chloro-3-oxobutanoate) [Cao 2011]; ethyl 3-oxobutanoate + NADH + H+ -> ethyl 3-hydroxybutanoate + NAD+ (28% of the activity with ethyl 4-chloro-3-oxobutanoate) [Cao 2011]; ethyl 4-chloro-3-oxobutanoate + NADH + H+ -> ethyl (S)-4-chloro-3-hydroxybutanoate + NAD+ (product: product in more than 99% enantiomeric excess) [Cao 2011]
Cofactors in Scheffersomyces stipitis: NADH (preferred over NADPH) [Cao 2011]; NADPH (about 10% of the activity with NADH) [Cao 2011]
Inhibitors (-) in Scheffersomyces stipitis: EDTA (5 mM, 50% residual activity) [Cao 2011]; phenyl methyl sulfonylfluoride (5 mM, 49% residual activity) [Cao 2011]; sodium dodecylsulfate (1%, 51% residual activity) [Cao 2011]
KM in Scheffersomyces stipitis: 3.3 mM for ethyl 4-chloro-3-oxobutanoate (pH 6.0, 30°C) [Cao 2011]
Specific activity in Scheffersomyces stipitis: 224 µmol/min/mg (pH 6.0, 30°C) [Cao 2011]
pH optimum in Scheffersomyces stipitis: 6 [Cao 2011]
pH range in Scheffersomyces stipitis: 5.5-7 (more than 80% of maximum activity within) [Cao 2011]
Temperature optimum in Scheffersomyces stipitis: 30 °C [Cao 2011]
Temperature range in Scheffersomyces stipitis: 25-35 °C (more than 80% of maximum activity within) [Cao 2011]; 50 °C (no residual activity) [Cao 2011]
pH stability in Scheffersomyces stipitis: 5.6 (between pH 5.6-7.0, 4°C, stable for 48 h) [Cao 2011]; 7 (between pH 5.6-7.0, 4°C, stable for 48 h) [Cao 2011]
Organic solvents in Scheffersomyces stipitis: dimethyl formamide (1%, 56% residual activity) [Cao 2011]; dimethyl sulfoxide (1%, 67% residual activity) [Cao 2011]; tetrahydrofuran (1%, 77% residual activity) [Cao 2011]
Cloning in Scheffersomyces stipitis: expression in Escherichia coli [Cao 2011]
Purification in Scheffersomyces stipitis: recombinant enzyme [Cao 2011]
Application in Scheffersomyces stipitis: synthesis (synthesis of ethyl (S)-4-chloro-3-hydroxybutanoate in Escherichia coli. Coexpression of carbonyl reductase CRII and a glucose dehydrogenase gives an activity of 15 U/mg protein using ethyl 4-chloro-3-oxobutanoate as a substrate in a water/butyl acetate system. The transformants give a molar yield of 91%, and an optical purity of the (S)-isomer of more than 99% enantiomeric excess) [Cao 2011]
Names used in Scheffersomyces stipitis: CRII [Cao 2011]

Protein in uncultured bacterium: studied in [Hoeffken 2006]
Substrates and products in uncultured bacterium: (S)-1-phenylethanol + NAD+ <=> acetophenone + NADH + H+ [Hoeffken 2006]; acetophenone + NADH + H+ <=> (S)-1-phenylethanol + NAD+ [Hoeffken 2006]
Inhibitors (-) in uncultured bacterium: (R)-1-phenylethanol [Hoeffken 2006]; (S)-1-phenylethanol (strong substrate inhibition, 50% of maximum activity at 0.1 mM) [Hoeffken 2006]; acetophenone (inhibitory above 0.02 mM, 75% of maximum activity at 1 mM) [Hoeffken 2006]
KM in uncultured bacterium: enzyme exhibits positive cooperativity in both forward and reverse direction [Hoeffken 2006]; 0.0055 mM for (S)-1-phenylethanol (pH 7.8, 25°C) [Hoeffken 2006]; 0.0113 mM for acetophenone (pH 7.8, 25°C) [Hoeffken 2006]
Subunits in uncultured bacterium: tetramer (4 * 27000, SDS-PAGE and crystallization data, enzyme is a tetramer with two types of hydrophobic interfaces) [Hoeffken 2006]
Molecular weight in uncultured bacterium: 27000 Da (4 * 27000, SDS-PAGE and crystallization data, enzyme is a tetramer with two types of hydrophobic interfaces) [Hoeffken 2006]; 59000 Da (gel filtration) [Hoeffken 2006]; 93000 Da (PAGE) [Hoeffken 2006]
Crystal structure in uncultured bacterium: apo-enzyme and bound to NAD+, at a resolution of 2.1 and 2.4 A, respectively. Enzyme is a tetamer with two types of hydrophobic interfaces. NAD+-binding is associated with a conformational shift of the substrate binding loop from a crystallographically unordered open to a more ordered closed form [Hoeffken 2006]
Cloning in uncultured bacterium: expression in Escherichia coli [Hoeffken 2006]
Purification in uncultured bacterium: recombinant protein [Hoeffken 2006]
Names used in uncultured bacterium: (S)-1-phenylethanol dehydrogenase [Hoeffken 2006]; PED [Hoeffken 2006]

Protein in Debaryomyces hansenii: studied in [Xu 2015]
Substrates and products in Debaryomyces hansenii: 1-chloroacetophenone + NADH + H+ -> (1S)-2-chloro-1-phenylethanol + NAD+ (product: more thasn 99% enantiomeric excess) [Xu 2015]
KM in Debaryomyces hansenii: 0.4 mM for 1-chloroacetophenone (mutant N179S, pH 6.5, 30°C) [Xu 2015]; 1.31 mM for 1-chloroacetophenone (mutant S174G, pH 6.5, 30°C) [Xu 2015]; 1.45 mM for 1-chloroacetophenone (mutant N179S/I214F/S215G, pH 6.5, 30°C) [Xu 2015]; 2.25 mM for 1-chloroacetophenone (wild-type, pH 6.5, 30°C) [Xu 2015]
kcat in Debaryomyces hansenii: 3.95 s-1 for 1-chloroacetophenone (wild-type, pH 6.5, 30°C) [Xu 2015]; 21.8 s-1 for 1-chloroacetophenone (mutant S174G, pH 6.5, 30°C) [Xu 2015]; 119 s-1 for 1-chloroacetophenone (mutant N179S, pH 6.5, 30°C) [Xu 2015]; 204 s-1 for 1-chloroacetophenone (mutant N179S/I214F/S215G, pH 6.5, 30°C) [Xu 2015]
kcat/KM in Debaryomyces hansenii: 1.75 mM-1 s-1 for 1-chloroacetophenone (wild-type, pH 6.5, 30°C) [Xu 2015]; 14.2 mM-1 s-1 for 1-chloroacetophenone (mutant S174G, pH 6.5, 30°C) [Xu 2015]; 140 mM-1 s-1 for 1-chloroacetophenone (mutant N179S/I214F/S215G, pH 6.5, 30°C) [Xu 2015]; 295 mM-1 s-1 for 1-chloroacetophenone (mutant N179S, pH 6.5, 30°C) [Xu 2015]
Variants in Debaryomyces hansenii: N179S (about 40fold increase in specific activity) [Xu 2015]; N179S/I214F/S215G (about 50fold increase in specific activity) [Xu 2015]; S174G (about 7fold increase in specific activity) [Xu 2015]
Crystal structure in Debaryomyces hansenii: homology modeling of structure. The substrate binding pocket consists of residues P122, W123, E125, S174, N179, V180, S214, P215, G217, Y218, I223, S224, D225, F226 and V227, with all of the residues lying in the flexible loop regions [Xu 2015]

Protein in Saccharolobus solfataricus: studied in [Pennacchio 2009]
Substrates and products in Saccharolobus solfataricus: (S)-2-butanol + NAD+ <=> 2-butanone + NADH + H+ [Pennacchio 2009]; (S)-2-pentanol + NAD+ <=> 2-pentanone + NADH + H+ [Pennacchio 2009]
Cofactors in Saccharolobus solfataricus: NAD+ [Pennacchio 2009]
KM in Saccharolobus solfataricus: 0.012 mM for (S)-2-butanol (wild type enzyme, in 0.1 M glycine-NaOH buffer (pH 10.5), at 65°C) [Pennacchio 2009]; 0.07 mM for (S)-2-pentanol (wild type enzyme, in 0.1 M glycine-NaOH buffer (pH 10.5), at 65°C) [Pennacchio 2009]; 8.8 mM for (S)-2-pentanol (mutant enzyme W95L/N249Y, in 0.1 M glycine-NaOH buffer (pH 10.5), at 65°C) [Pennacchio 2009]; 29.8 mM for (S)-2-butanol (mutant enzyme W95L/N249Y, in 0.1 M glycine-NaOH buffer (pH 10.5), at 65°C) [Pennacchio 2009]
kcat in Saccharolobus solfataricus: 1.2 s-1 for (S)-2-butanol (wild type enzyme, in 0.1 M glycine-NaOH buffer (pH 10.5), at 65°C) [Pennacchio 2009]; 2.6 s-1 for (S)-2-pentanol (wild type enzyme, in 0.1 M glycine-NaOH buffer (pH 10.5), at 65°C) [Pennacchio 2009]; 4.8 s-1 for (S)-2-butanol (mutant enzyme W95L/N249Y, in 0.1 M glycine-NaOH buffer (pH 10.5), at 65°C) [Pennacchio 2009]; 6.7 s-1 for (S)-2-pentanol (mutant enzyme W95L/N249Y, in 0.1 M glycine-NaOH buffer (pH 10.5), at 65°C) [Pennacchio 2009]
Variants in Saccharolobus solfataricus: W95L/N249Y (the mutant exhibits higher activity but decreased affinity toward aliphatic alcohols, aldehydes as well as NAD+ and NADH compared to the wild type enzyme, optimum pH is at about pH 8.6) [Pennacchio 2009]
Cloning in Saccharolobus solfataricus: expressed in Escherichia coli RB791 cells [Pennacchio 2009]
Names used in Saccharolobus solfataricus: ADH [Pennacchio 2009]; NAD+-dependent (S)-stereospecific alcohol dehydrogenase [Pennacchio 2009]

Protein in Camellia sinensis: A0A494WD27 (cultivar Jinxuan) [Zhou 2019]
Substrates and products in Camellia sinensis: acetophenone + NADPH + H+ -> (1S)-1-phenylethanol + NADP+ [Zhou 2019]
Cofactors in Camellia sinensis: NADPH (strong preference for NADPH as cofactor) [Zhou 2019]
Metals and ions in Camellia sinensis: the addition of Mg2+ does not affect the enzyme activity significantly [Zhou 2019]
Localisation in Camellia sinensis: cytoplasm [Zhou 2019]
Source tissue in Camellia sinensis: flower [Zhou 2019]; leaf [Zhou 2019]
Subunits in Camellia sinensis: x * 29040, calculated from amino acid sequence [Zhou 2019]
pH optimum in Camellia sinensis: 8 [Zhou 2019]
Temperature optimum in Camellia sinensis: 45 °C [Zhou 2019]
Cloning in Camellia sinensis: expressed in Escherichia coli Rosetta (DE3) cells and Arabidopsis thaliana protoplast [Zhou 2019]
Purification in Camellia sinensis: Ni Sepharose column chromatography [Zhou 2019]
Names used in Camellia sinensis: (S)-1-phenylethanolsynthase [Zhou 2019]; SDR [Zhou 2019]; short chain dehydrogenase [Zhou 2019]; SPES [Zhou 2019]

Protein in Rhodococcus erythropolis: adh (Q6YBW1) (strain DSM 43297) [Abokitse 2003]
Substrates and products in Rhodococcus erythropolis: acetophenone + NADH + H+ -> alpha-phenylethanol + NAD+ (87% of the activity with phenylacetaldehyde) [Abokitse 2003]; capronaldehyde + NADH + H+ -> n-hexanol + NAD+ (522% of the activity with phenylacetaldehyde) [Abokitse 2003]; p-chloro-acetophenone + NADH + H+ -> alpha-(p-chlorophenyl)ethanol + NAD+ (288% of the activity with phenylacetaldehyde) [Abokitse 2003]; phenylacetaldehyde + NADH + H+ -> 2-phenylethanol + NAD+ [Abokitse 2003]; valeraldehyde + NADH + H+ -> n-pentanol + NAD+ (433% of the activity with phenylacetaldehyde) [Abokitse 2003]
Metals and ions in Rhodococcus erythropolis: Zinc (sequence contains catalytic and structural zinc binding sites) [Abokitse 2003]
Specific activity in Rhodococcus erythropolis: 846 µmol/min/mg (30°C, pH 6.0) [Abokitse 2003]
Subunits in Rhodococcus erythropolis: x * 36026, calculated, x * 39000, SDS-PAGE [Abokitse 2003]
Molecular weight in Rhodococcus erythropolis: 36026 Da (x * 36026, calculated, x * 39000, SDS-PAGE) [Abokitse 2003]; 39000 Da (x * 36026, calculated, x * 39000, SDS-PAGE) [Abokitse 2003]
Cloning in Rhodococcus erythropolis: expression in Escherichia coli [Abokitse 2003]
Purification in Rhodococcus erythropolis: recombinant enzyme [Abokitse 2003]
Names used in Rhodococcus erythropolis: carbonyl reductase (NADH, specific for (S)-configuration of alcohol) [Abokitse 2003]

Protein in Candida viswanathii MTCC 5158: studied in [Soni 2007]
Substrates and products in Candida viswanathii MTCC 5158: 2'-fluoroacetophenone + NADH + H+ -> (1S)-1-(2-fluorophenyl)ethanol + NAD+ (102% of the activity with acetophenone) [Soni 2007]; 3'-fluoroacetophenone + NADH + H+ -> (1S)-1-(3-fluorophenyl)ethanol + NAD+ (102% of the activity with acetophenone) [Soni 2007]; 4'-acetoxy acetophenone + NADH + H+ -> (1S)-1-(4-acetoxyphenyl)ethanol + NAD+ (80% of the activity with acetophenone) [Soni 2007]; 4'-acetyl pyridine + NADH + H+ -> (1S)-1-(pyridin-4-yl)ethanol + NAD+ (98% of the activity with acetophenone; product: 102% of the activity with acetophenone, enantiomeric excess of more than 99% for (S)-configuration of product) [Soni 2007]; 4'-bromoacetophenone + NADH + H+ -> (1S)-1-(4-bromophenyl)ethanol + NAD+ (82% of the activity with acetophenone) [Soni 2007]

Protein in Saccharomyces cerevisiae: studied in [Pal 2009]
Substrates and products in Saccharomyces cerevisiae: (S)-2-butanol + NAD+ -> 2-butanone + NADH + H+ [Pal 2009]
Cofactors in Saccharomyces cerevisiae: NAD+ [Pal 2009]
Localisation in Saccharomyces cerevisiae: cytoplasm [Pal 2009]
Names used in Saccharomyces cerevisiae: ADH1 (isozyme) [Pal 2009]; ADH2 (isozyme) [Pal 2009]

Protein in Aromatoleum aromaticum EbN1: studied in [Dudzik 2015]
Natural substrates and products in Aromatoleum aromaticum EbN1: (S)-1-phenylethanol + NAD+ <=> acetophenone + NADH + H+ [Dudzik 2015]
Substrates and products in Aromatoleum aromaticum EbN1: (S)-1-phenylethanol + NAD+ <=> acetophenone + NADH + H+ (the enzyme catalyzes the stereospecific oxidation of (S)-1-phenylethanol to acetophenone during anaerobic ethylbenzene mineralization, but also the reverse reaction, i.e. NADH-dependent enantioselective reduction of acetophenone to (S)-1-phenylethanol, high enantioselectivity of the reaction) [Dudzik 2015]; 1-indanone + NADH + H+ <=> (S)-1-indanol + NAD+ (100% (S)-enantiospecific product) [Dudzik 2015]; acetophenone + NADH + H+ <=> (S)-1-phenylethanol + NAD+ (100% (S)-enantiospecific product) [Dudzik 2015]; application of PEDH for asymmetric reduction of 42 prochiral ketones and 11 beta-keto esters to enantiopure secondary alcohols, high enantioselectivity of the reaction, substrate binding mechanism analysis by molecular docking, modeling of enzyme-substrate complexes, overview [Dudzik 2015]

Protein in Geotrichum candidum NBRC 4597: M5A8V4 [Koesoema 2019]
Substrates and products in Geotrichum candidum NBRC 4597: 1-phenylbutan-1-one + NADH + H+ -> 1-phenylbutan-1-ol + NAD+ [Koesoema 2019]; 1-phenylheptan-1-one + NADH + H+ -> 1-phenylheptan-1-ol + NAD+ [Koesoema 2019]; 1-phenylhexan-1-one + NADH + H+ -> 1-phenylhexan-1-ol + NAD+ [Koesoema 2019]; acetophenone + NADH + H+ -> (1S)-1-phenylethanol + NAD+ [Koesoema 2019]; octan-2-one + NADH + H+ -> octan-2-ol + NAD+ [Koesoema 2019]

Protein in Rhodotorula sp.: studied in [Li 2010]
Natural substrates and products in Rhodotorula sp.: (S)-1-phenylethanol + NAD+ <=> acetophenone + NADH + H+ [Li 2010]
Substrates and products in Rhodotorula sp.: the enzyme catalyzes stereoselective oxidation of (S)-secondary alcohols to corresponding ketones [Li 2010]
Cofactors in Rhodotorula sp.: NAD+ [Li 2010]
Application in Rhodotorula sp.: synthesis (the enzyme can be used for stereospecific interconversion of (R)-1-phenylethanol and (S)-1-phenylethanol via the oxoform together with the (R)-specific secondary alcohol dehydrogenase using whole cells as biocatalysts that include the required cofactor regenration system, method, overview. Optically pure secondary alcohols are widely used in pharmaceuticals, flavors, agricultural chemicals and specialty materials) [Li 2010]

Protein in Saccharomyces pastorianus: studied in [Pal 2009]
Substrates and products in Saccharomyces pastorianus: (S)-2-butanol + NAD+ -> 2-butanone + NADH + H+ [Pal 2009]
Cofactors in Saccharomyces pastorianus: NAD+ [Pal 2009]
Names used in Saccharomyces pastorianus: ADH1 [Pal 2009]

Protein in Candida albicans: SOU1 (P87219) (cf. EC 1.1.1.289) [Cai 2015]
Substrates and products in Candida albicans: ethyl 4-chloro-3-oxobutanoate + NADPH + H+ -> ethyl (S)-4-chloro-3-hydroxybutanoate + NADP+ (product: the enzyme catalyzes the asymmetric reduction of ethyl 4-chloro-3-oxobutanoate, 99% enantiomeric excess) [Cai 2015]
Application in Candida albicans: synthesis (the enzyme catalyzes the asymmetric reduction of ethyl 4-chloro-3-oxobutanoate, the activity is 6.2 U/mg. Using two coexisting recombinant Escherichia coli strains, in which a strain expressing glucose dehydrogenase is used as an NADPH regenerator. An optical purity of 99% (e.e.) and a maximum yield of 1240 mM (S)-4-chloro-3-hydroxybutanoate are obtained, and highest turnover number of 53900 can be achieved without adding extra NADP+/NADPH) [Cai 2015]
Names used in Candida albicans: SOU1 [Cai 2015]

Protein in Rhodococcus ruber: studied in [Schmermund 2021]
Substrates and products in Rhodococcus ruber: acetophenone + NADH + H+ -> (1S)-1-phenylethanol + NAD+ [Schmermund 2021]
Cofactors in Rhodococcus ruber: NADH [Schmermund 2021]
Names used in Rhodococcus ruber: ADH-A [Schmermund 2021]

Protein in uncultured bacterium EbN1: studied in [Hoeffken 2006]
Substrates and products in uncultured bacterium EbN1: (S)-1-phenylethanol + NAD+ <=> acetophenone + NADH + H+ [Hoeffken 2006]; acetophenone + NADH + H+ <=> (S)-1-phenylethanol + NAD+ [Hoeffken 2006]

Protein in Thermus thermophilus HB27 / ATCC BAA-163 / DSM 7039: studied in [Rocha-Martin 2009]
Natural substrates and products in Thermus thermophilus HB27 / ATCC BAA-163 / DSM 7039: (S)-1-phenylethanol + NAD+ <=> acetophenone + NADH + H+ [Rocha-Martin 2009]
Substrates and products in Thermus thermophilus HB27 / ATCC BAA-163 / DSM 7039: (S)-1-phenylethanol + NAD+ <=> acetophenone + NADH + H+ (asymmetric reduction of acetophenone to produce (S)-1-phenylethanol, with an enantiomeric excess of more than 99%) [Rocha-Martin 2009]

Protein in Rhodotorula sp. AS2.2241: studied in [Li 2010]
Natural substrates and products in Rhodotorula sp. AS2.2241: (S)-1-phenylethanol + NAD+ <=> acetophenone + NADH + H+ [Li 2010]
Substrates and products in Rhodotorula sp. AS2.2241: the enzyme catalyzes stereoselective oxidation of (S)-secondary alcohols to corresponding ketones [Li 2010]

Protein in Saccharomyces pastorianus Y379-50: studied in [Pal 2009]
Substrates and products in Saccharomyces pastorianus Y379-50: (S)-2-butanol + NAD+ -> 2-butanone + NADH + H+ [Pal 2009]

Protein in Candida albicans ATCC MYA-2876: SOU1 (P87219) (cf. EC 1.1.1.289) [Cai 2015]
Substrates and products in Candida albicans ATCC MYA-2876: ethyl 4-chloro-3-oxobutanoate + NADPH + H+ -> ethyl (S)-4-chloro-3-hydroxybutanoate + NADP+ (product: the enzyme catalyzes the asymmetric reduction of ethyl 4-chloro-3-oxobutanoate, 99% enantiomeric excess) [Cai 2015]

References:
[Abokitse 2003] Abokitse, k.; Hummel, w. Cloning, sequence analysis, and heterologous expression of the gene encoding a (S)-specific alcohol dehydrogenase from Rhodococcus erythropolis DSM 43297 (2003), Appl. Microbiol. Biotechnol., 62, 380-386.
[Hoeffken 2006] Hoeffken, H.W.; Duong, M.; Friedrich, T.; Breuer, M.; Hauer, B.; Reinhardt, R.; Rabus, R.; Heider, J. Crystal structure and enzyme kinetics of the (S)-specific 1-phenylethanol dehydrogenase of the denitrifying bacterium strain EbN1 (2006), Biochemistry, 45, 82-93.
[Soni 2007] Soni, P.; Kansal, H.; Banerjee, U.C. Purification and characterization of an enantioselective carbonyl reductase from Candida viswanathii MTCC 5158 (2007), Process Biochem., 42, 1632-1640.
[Pal 2009] Pal, S.; Park, D.H.; Plapp, B.V. Activity of yeast alcohol dehydrogenases on benzyl alcohols and benzaldehydes: characterization of ADH1 from Saccharomyces carlsbergensis and transition state analysis (2009), Chem. Biol. Interact., 178, 16-23.
[Pennacchio 2009] Pennacchio, A.; Esposito, L.; Zagari, A.; Rossi, M.; Raia, C.A. Role of Tryptophan 95 in substrate specificity and structural stability of Sulfolobus solfataricus alcohol dehydrogenase (2009), Extremophiles, 13, 751-761.
[Rocha-Martin 2009] Rocha-Martin, J.; Vega, D.; Cabrera, Z.; Bolivar, J.; Fernandez-Lafuente, R.; Berenguer, J.; Guisan, J. Purification, immobilization and stabilization of a highly enantioselective alcohol dehydrogenase from Thermus thermophilus HB27 cloned in E. coli (2009), Process Biochem., 44, 1004-1012.
[Protsko 2010] Protsko, C.; Vieille, C.; Laivenieks, M.; Prasad, L.; Sanders, D.A.; Delbaere, L.T. Crystallization and preliminary X-ray diffraction analysis of the Thermoanaerobacter ethanolicus secondary alcohol dehydrogenase I86A mutant (2010), Acta Crystallogr. Sect. F, 66, 831-833.
[Cao 2011] Cao, H.; Mi, L.; Ye, Q.; Zang, G.; Yan, M.; Wang, Y.; Zhang, Y.; Li, X.; Xu, L.; Xiong, J.; Ouyang, P.; Ying, H. Purification and characterization of a novel NADH-dependent carbonyl reductase from Pichia stipitis involved in biosynthesis of optically pure ethyl (S)-4-chloro-3-hydroxybutanoate (2011), Biores. Technol., 102, 1733-1739.
[Li 2010] Li, Y.; Xu, J.; Xu, Y. Deracemization of aryl secondary alcohols via enantioselective oxidation and stereoselective reduction with tandem whole-cell biocatalysts (2010), J. Mol. Catal. B, 64, 48-52.
[Cai 2015] Cai, P.; An, M.; Xu, S.; Yan, M.; Hao, N.; Li, Y.; Xu, L. Asymmetric synthesis of (S)-4-chloro-3-hydroxybutanoate by sorbose reductase from Candida albicans with two co-existing recombinant Escherichia coli strains (2015), Biosci. Biotechnol. Biochem., 79, 1090-1093.
[Xu 2015] Xu, G.C.; Shang, Y.P.; Yu, H.L.; Xu, J.H. Identification of key residues in Debaryomyces hansenii carbonyl reductase for highly productive preparation of (S)-aryl halohydrins (2015), Chem. Commun. (Camb.), 51, 15728-15731.
[Dudzik 2015] Dudzik, A.; Snoch, W.; Borowiecki, P.; Opalinska-Piskorz, J.; Witko, M.; Heider, J.; Szaleniec, M. Asymmetric reduction of ketones and beta-keto esters by (S)-1-phenylethanol dehydrogenase from denitrifying bacterium Aromatoleum aromaticum (2015), Appl. Microbiol. Biotechnol., 99, 5055-5069 .
[Schmermund 2021] Schmermund, L.; Reischauer, S.; Bierbaumer, S.; Winkler, C.K.; Diaz-Rodriguez, A.; Edwards, L.J.; Kara, S.; Mielke, T.; Cartwright, J.; Grogan, G.; Pieber, B.; Kroutil, W. Chromoselective photocatalysis enables stereocomplementary biocatalytic pathways (2021), Angew. Chem. Int. Ed. Engl., 60, 6965-6969 .
[Koesoema 2019] Koesoema, A.A.; Sugiyama, Y.; Sriwong, K.T.; Xu, Z.; Verina, S.; Standley, D.M.; Senda, M.; Senda, T.; Matsuda, T. Reversible control of enantioselectivity by the length of ketone substituent in biocatalytic reduction (2019), Appl. Microbiol. Biotechnol., 103, 9529-9541 .
[Zhou 2019] Zhou, Y.; Peng, Q.; Zhang, L.; Cheng, S.; Zeng, L.; Dong, F.; Yang, Z. Characterization of enzymes specifically producing chiral flavor compounds (R)- and (S)-1-phenylethanol from tea (Camellia sinensis) flowers (2019), Food Chem., 280, 27-33 .
[Knaus 2017] Knaus, T.; Cariati, L.; Masman, M.F.; Mutti, F.G. In vitro biocatalytic pathway design orthogonal network for the quantitative and stereospecific amination of alcohols (2017), Org. Biomol. Chem., 15, 8313-8325 .